Anthocyanin biosynthetic pathway and gene expression profiles in wild-type and mutant potato tuber skins
Transcriptome Profiling Identifies Key Regulators of Tuber Skin Color in Potato. Boshu Li, et al. Plants (Basel). 2025 May;14(10). PMC12114785, F5

Anthocyanin biosynthetic pathway and gene expression profiles in wild-type and mutant potato tuber skins. (a) A schematic representation of the anthocyanin biosynthesis pathway in potato. The upstream and intermediate steps follow the conserved phenylpropanoid and flavonoid biosynthetic routes, whereas the final anthocyanin products were drawn based on compounds identified in this study. (b) A heatmap showing the transcript abundance of key structural and regulatory genes in WL, ML, WS, and MS samples. Expression levels are shown as Z-scores
